Automatic matches of the figure's words to Homo sapiens gene names (unchecked): FGF3, FGF10, FGF7, FGFR2, FGFR1, FOXA1, NFIB, YBX1

Caption: Estrogen receptor (ER) activity in breast cancer - canonical (classical; ligand-mediated) and non-canonical (alternative; ligand-independent) pathways of ER activation. a In the canonical model, estrogen binds to ER, which results in receptor dimerization, subsequent translocation to the nucleus and binding to specific genomic sequences i.e. estrogen responsive elements. Activated ER interacts with co-regulators, that modulate target genes expression. This is followed by ER ubiquitination and degradation via a 26-proteasome complex. In the non-canonical pathways (b-d), activity of ER is regulated in a ligand-independent manner by stimuli (FGFs) from the tumour microenvironment (TME). Binding of FGFs to their cognate receptors, FGFRs, induces FGFRS-triggered signalling, which targets ER. b FGF3/FGFR1-triggered signalling leads to induction of ER-FGFR1 complex formation, which binds to unknown genomic sequences and regulates expression of ER-dependent genes. c FGF10/FGFR2-activated pathway strengthens the interaction between ER and two transcription factors (NFIB and YBX1), which upon binding to ER-FOXA1 suppress ER-dependent gene expression, d FGF7/FGFR2-dependent activation of PI3K/AKT induces ER phosphorylation, enhanced ER transcriptional activity and increased ER degradation. E – estrogen; ER – estrogen receptor; ERE – estrogen responsive element; Ub - ubiquitin
Paper: FGFs/FGFRs-dependent signalling in regulation of steroid hormone receptors – implications for therapy of luminal breast cancer. Dominika Piasecka, et al. J Exp Clin Cancer Res. 2019;38:230. PMC6542018, F1
Pathway figure: Estrogen receptor (ER) activity in breast cancer - canonical (classical; ligand-mediated) and non-canonical (alternative; ligand-independent) pathways of ER activation
